# Rolandic epilepsy, mental retardation, and speech dyspraxia
KEGG disease H01827
Category: Nervous system disease

Rolandic epilepsy is the most  frequent childhood focal epilepsy. Mutations in GRIN2A has been detected in atypical rolandic epilepsy associated with verbal dyspraxia or with dysphasia. Recently, SRPX2 has been identified as being responsible for rolandic epilepsy associated with speech dyspraxia and mental retardation.

## Genes
  GRIN2A (glutamate ionotropic receptor NMDA type subunit 2A)
  SRPX2 (sushi repeat containing protein X-linked 2)

## Pathways
  Glutamatergic synapse (hsa04724)

## Subgroups
  Landau-Kleffner syndrome

## Classification
  Human diseases in ICD-11 classification > 08 Diseases of the nervous system > Epilepsy or seizures > 8A62  Epileptic encephalopathies

## Cross-references
  ICD-11: 8A62.Y
  MeSH: C564467
  OMIM: 300643

## References
  Van Bogaert P. Epileptic encephalopathy with continuous spike-waves during slow-wave sleep including Landau-Kleffner syndrome. Handb Clin Neurol 111:635-40 (2013) doi:10.1016/B978-0-444-52891-9.00066-X
  Singhal NS and Sullivan JE. Continuous Spike-Wave during Slow Wave Sleep and Related Conditions. ISRN Neurol 2014:619079 (2014) doi:10.1155/2014/619079
  Lemke JR et al. Mutations in GRIN2A cause idiopathic focal epilepsy with rolandic spikes. Nat Genet 45:1067-72 (2013) doi:10.1038/ng.2728
  Lesca G et al. GRIN2A mutations in acquired epileptic aphasia and related childhood focal epilepsies and encephalopathies with speech and language dysfunction. Nat Genet 45:1061-6 (2013) doi:10.1038/ng.2726
  Roll P et al. SRPX2 mutations in disorders of language cortex and cognition. Hum Mol Genet 15:1195-207 (2006) doi:10.1093/hmg/ddl035
